CPZ (Homo sapiens): relations recorded in Comparative Toxicogenomics Database
This database curates links between chemicals and genes. Its gene-to-gene pairs are inferred by rule, often only because both genes are linked to the same chemical, so the cited papers may not show a direct effect.

CPZ has its expression controlled by INS [PMID 28628672].
CPZ has its state changed by CXCL8 [PMID 25435355, 28238931]; HSPA1A [PMID 25435355, 31730894].
CPZ is affected by 17beta-estradiol [PMID 17404688]; 3-isobutyl-1-methyl-7H-xanthine [PMID 28628672]; Aflatoxin B2 alpha [PMID 30157460]; Delta(9)-tetrahydrocannabinol [PMID 29691375]; Mercury [PMID 16823088]; N(alpha)-methyl-L-tryptophan [PMID 31054353]; benzo[a]pyrene [PMID 25435355, 27901495, 30157460]; benzo[e]pyrene [PMID 30157460]; bisphenol A [PMID 28628672, 31601247]; calcitriol [PMID 26485663]; cytarabine [PMID 21198554]; dexamethasone [PMID 28628672]; formaldehyde [PMID 28937961]; fulvestrant [PMID 31601247]; indometacin [PMID 28628672]; malathion [PMID 37047231]; methapyrilene [PMID 30157460]; mifepristone [PMID 17584828]; paracetamol [PMID 22230336, 33387578]; perfluorohexanesulfonic acid [PMID 25812627]; perfluorononanoic acid [PMID 25812627]; perfluorooctanoic acid [PMID 25812627]; progesterone [PMID 17404688]; sunitinib [PMID 31533062]; triclosan [PMID 30510588].
CPZ is affected by valproic acid [PMID 25979313].